MNXR123056: reaction in the MetaNetX namespace

Reaction: 2-chloro-2-(2,4-dichloro-5-oxofuran-2-yl)acetate (MNXM164118) = H(+) (MNXM1) + (2Z,4E)-2,3,5-trichloromuconate (MNXM5433)
Mass and charge balanced.
Compounds:
- 2-chloro-2-(2,4-dichloro-5-oxofuran-2-yl)acetate (MNXM164118; metacycM:CPD-18478), C6H2Cl3O4, charge -1, SMILES O=C1OC(Cl)(C(Cl)C(=O)[O-])C=C1Cl
- H(+) (MNXM1; mnx:PROTON), H, charge 1, SMILES [H+]
- (2Z,4E)-2,3,5-trichloromuconate (MNXM5433; chebi:19298), C6HCl3O4, charge -2, SMILES O=C([O-])/C(Cl)=C(Cl)\C=C(\Cl)C(=O)[O-]
EC numbers: 5.5.1

The same reaction in each source database:
- MetaCyc RXN-9889: 2,3,5-trichloro-cis,cis-muconate + H+ => 2-chloro-2-(2,4-dichloro-5-oxofuran-2-yl)acetate
- ModelSEED rxn44166: H+ + 2,3,5-Trichloro-cis,cis-muconate = 2-chloro-2-(2,4-dichloro-5-oxofuran-2-yl)acetate
